# Glutathione hydrolase complex
Organism: Saccharomyces cerevisiae S288C
Complex Portal accession: CPX-325
Also called: GSH degradosomal complex
Assembly: Heterotetramer

Glutathione hydrolase/Glutamine Amidotransferase II complex responsible for glutathione degradation. Both DUG2 and DUG3 are depressed under sulfur limitation conditions. Although neither protein alone can cleave glutathione, the complex degrades glutathione by cleaving of the gamma-glutamyl linkage. DUG3 has the GATase activity, while DUG2 probably acts as a scaffold protein, bringing two DUG3 proteins together.

Properties: Purified complex is approximately 300 kDa with a Km of 1.2mM.

Gene Ontology: glutathione hydrolase activity (GO:0036374); glutathione hydrolase complex (GO:0061672); glutathione catabolic process (GO:0006751)

Components:
DUG2 (Probable di- and tripeptidase DUG2, UniProt P38149), 2 copies
DUG3 (Probable glutamine amidotransferase DUG3, UniProt P53871), 2 copies

EC: 3.4.19.13
Evidence: physical interaction evidence used in manual assertion (ECO:0000353); intact:EBI-11475041
References: PMID 22277648